Aquaporin-2 (gene AQP2, UniProt P79099, BMDBP02176)

Organism: Bos taurus
Type: enzyme
General function: Carbohydrate transport and metabolism
Specific function: Forms a water-specific channel that provides the plasma membranes of renal collecting duct with high permeability to water, thereby permitting water to move in the direction of an osmotic gradient.

Associated metabolites:
Water